A biochemical reaction

[Equation]
Protein N6,N6,N6-trimethyl-L-lysine + 3 2-Oxoglutarate + 3 Oxygen <=> Protein lysine + 3 Succinate + 3 Formaldehyde + 3 CO2

[Compounds]
  Oxygen (C00007, O2)
  CO2 (C00011, CO2)
  2-Oxoglutarate (C00026, C5H6O5)
  Succinate (C00042, C4H6O4)
  Formaldehyde (C00067, CH2O)
  Protein lysine (C02188, C7H13N3O2R2)
  Protein N6,N6,N6-trimethyl-L-lysine (C05546, C10H20N3O2R2)

[Substrate-product pairs]
  Protein lysine / Protein N6,N6,N6-trimethyl-L-lysine (RC01974)

Name of this reaction: protein N6,N6,N6-trimethyl-L-lysine,2-oxoglutarate:oxygen oxidoreductase
KEGG reaction R12461

[Enzymes]
  [histone H3]-trimethyl-L-lysine4 demethylase (EC 1.14.11.67)

[Comment]
  three-step reaction (see R12460+R09510+R09511)
